Biosynthesis of galtamycin C, galtamycin D in Streptomyces sp. MBT84

Organism: Streptomyces sp. MBT84 (NCBI taxon 1488414)
Biosynthetic class: PKS
Locus: JAHTGP010000001.1, positions 1882327-1923787. Evidence linking the locus to the compound: Knock-out studies; Gene expression correlated with compound production
Annotation: completeness unknown, quality questionable.

Compounds
- galtamycin C: SMILES C[C@@H]1[C@@H]2[C@@H](C[C@@H](O1)C3=C(C4=C(C=C3)C(=O)C5=C(C4=O)C=C6C(=CC(=CC6=C5O)C)O)O)O[C@H]7CC(=O)[C@@H](O[C@@H]7O2)C; structure evidence: NMR; database ids pubchem:156581851, chemspider:71048704
- galtamycin D: C31H31O11, 579.1861 Da; SMILES O=C1C2=C(C=C(C(CC(C)(O)C3)=O)C3=C2O)C(C4=C(O)C([C@@H]5O[C@H](C)[C@@H]6[C@H](O[C@@H](CC([C@H](C)O7)=O)[C@@H]7O6)C5)=CC=C41)=O; structure evidence: NMR

Galtamycin C has been isolated before by Stroch et al., doi:10.1038/ja.2005.13

Genes, in cluster order
- MBT84_08725 (MBW8699674.1; 534 aa, + strand): putative multidrug-efflux transporter. predicted role: transport
- MBT84_08730 (MBW8699675.1; 246 aa, - strand): hypothetical protein
- MBT84_08735 (MBW8699676.1; 372 aa, - strand): NADH oxidase. predicted role: biosynthetic, additional; EC 1.-.-.-
- bmr3_2 (MBT84_08740, MBW8699677.1; 526 aa, - strand): Multidrug resistance protein 3. predicted role: transport
- azo1 (MBT84_08745, MBW8699678.1; 199 aa, - strand): FMN-dependent NADPH-azoreductase. EC 1.7.-.-
- tetR_5 (MBT84_08750, MBW8699679.1; 227 aa, + strand): Tetracycline repressor protein class E. predicted role: regulatory
- MBT84_08755 (MBW8699680.1; 283 aa, + strand): hypothetical protein
- otcC_2 (MBT84_08760, MBW8699681.1; 492 aa, + strand): Anhydrotetracycline monooxygenase. predicted role: biosynthetic, additional; EC 1.14.13.38
- tcmI_1 (MBT84_08765, MBW8699682.1; 108 aa, + strand): Tetracenomycin F2 cyclase. predicted role: biosynthetic, additional; EC 4.2.1.154
- MBT84_08770 (MBW8699683.1; 426 aa, + strand): Actinorhodin polyketide putative beta-ketoacyl synthase 1. predicted role: biosynthetic; domain order PKS_KS(Iterative-KS); EC 2.3.1.-
- MBT84_08775 (MBW8699684.1; 408 aa, + strand): Actinorhodin polyketide putative beta-ketoacyl synthase 2. predicted role: biosynthetic; domain order PKS_KS(Iterative-KS); EC 2.3.1.-
- MBT84_08780 (MBW8699685.1; 89 aa, + strand): Oxytetracycline polyketide synthase acyl carrier protein. predicted role: biosynthetic, additional; domain order ACP
- actIII_1 (MBT84_08785, MBW8699686.1; 261 aa, + strand): putative ketoacyl reductase. predicted role: biosynthetic, additional; domain order PKS_KR; EC 1.3.1.-
- MBT84_08790 (MBW8699687.1; 311 aa, + strand): putative polyketide cyclase. predicted role: biosynthetic, additional; domain order Polyketide_cyc2 - Polyketide_cyc2
- otcC_3 (MBT84_08795, MBW8699688.1; 665 aa, + strand): Anhydrotetracycline monooxygenase. predicted role: biosynthetic, additional; domain order PKS_KR; EC 1.14.13.38
- efpA_5 (MBT84_08800, MBW8699689.1; 404 aa, + strand): putative MFS-type transporter EfpA. predicted role: transport
- aknK (MBT84_08805, MBW8699690.1; 430 aa, + strand): Aclacinomycin-T 2-deoxy-L-fucose transferase. predicted role: biosynthetic; domains MGT; EC 2.4.1.327
- novM_1 (MBT84_08810, MBW8699691.1; 404 aa, + strand): L-noviosyl transferase. predicted role: biosynthetic; domains MGT; EC 2.4.1.302
- rmlC_1 (MBT84_08815, MBW8699692.1; 193 aa, + strand): dTDP-4-dehydrorhamnose 3,5-epimerase. predicted role: biosynthetic, additional; domains dTDP_sugar_isom; EC 5.1.3.13
- novM_2 (MBT84_08820, MBW8699693.1; 376 aa, + strand): L-noviosyl transferase. predicted role: biosynthetic; domains MGT; EC 2.4.1.302
- rmlA_1 (MBT84_08825, MBW8699694.1; 355 aa, + strand): Glucose-1-phosphate thymidylyltransferase. predicted role: biosynthetic, additional; domains NTP_transf_3; EC 2.7.7.24
- strE_1 (MBT84_08830, MBW8699695.1; 327 aa, + strand): dTDP-glucose 4,6-dehydratase. predicted role: biosynthetic, additional; domain order NAD_binding_4; EC 4.2.1.46
- tal_2 (MBT84_08835, MBW8699696.1; 353 aa, + strand): dTDP-6-deoxy-L-talose 4-dehydrogenase (NAD(P)(+)). predicted role: biosynthetic, additional; domains RmlD_sub_bind; EC 1.1.1.344
- rfbE (MBT84_08840, MBW8699697.1; 434 aa, + strand): GDP-perosamine synthase. predicted role: biosynthetic, additional; domains DegT_DnrJ_EryC1; EC 2.6.1.102
- rfbB (MBT84_08845, MBW8699698.1; 254 aa, + strand): dTDP-glucose 4,6-dehydratase. predicted role: biosynthetic, additional; domains RmlD_sub_bind; EC 4.2.1.46
- MBT84_08850 (MBW8699699.1; 323 aa, + strand): hypothetical protein
- MBT84_08855 (MBW8699700.1; 466 aa, + strand): hypothetical protein
- gfo_3 (MBT84_08860, MBW8699701.1; 318 aa, + strand): Glucose--fructose oxidoreductase. predicted role: biosynthetic, additional; EC 1.1.99.28
- psf-1 (MBT84_08865, MBW8699702.1; 241 aa, + strand): 4'-phosphopantetheinyl transferase psf-1. predicted role: biosynthetic, additional; domain order ACPS; EC 2.7.8.-
- accD5_1 (MBT84_08870, MBW8699703.1; 530 aa, + strand): putative propionyl-CoA carboxylase beta chain 5. predicted role: biosynthetic, additional; EC 6.4.1.3
- MBT84_08875 (MBW8699704.1; 221 aa, + strand): hypothetical protein
- aknOx (MBT84_08880, MBW8699705.1; 528 aa, + strand): Aclacinomycin-N/aclacinomycin-A oxidase. predicted role: biosynthetic, additional; EC 1.1.3.45
- MBT84_08885 (MBW8699706.1; 145 aa, + strand): hypothetical protein
- MBT84_08890 (MBW8699707.1; 76 aa, + strand): hypothetical protein
- yycF_1 (MBT84_08895, MBW8699708.1; 254 aa, - strand): Transcriptional regulatory protein YycF. predicted role: regulatory
- korA_1 (MBT84_08900, MBW8699709.1; 639 aa, + strand): 2-oxoglutarate oxidoreductase subunit KorA. EC 1.2.-.-
- korB_1 (MBT84_08905, MBW8699710.1; 364 aa, + strand): 2-oxoglutarate oxidoreductase subunit KorB. predicted role: biosynthetic, additional; domains TPP_enzyme_C; EC 1.2.-.-

References: doi:10.21203/rs.3.rs-715051/v1